Possible Homo sapiens genes, matched automatically to the figure's text: CYP27A1, HSD3B7, CYP7B1, AKR1D1, CYP8B1, AKR1C4, GCA

Caption: There are two pathways responsible for bile acid (BA) synthesis in the liver. In the classic pathway, the rate-limiting step in BA formation is conversion of cholesterol to 7α-hydroxycholesterol by cholesterol 7α-hydroxylase (CYP7A1). Multiple sequential steps that modify the steroid nucleus and side chain produce two primary BAs, cholic acid (CA) and chenodeoxycholic acid (CDCA). The main enzymes in those modification steps are 3β-hydroxy-Δ5-C27-steroid dehydrogenase (HSD3B7), sterol 12α-hydroxylase (CYP8B1), Δ4-3-oxosteroid-5β-reductase (AKR1D1), 3α-hydroxysteroid dehydrogenase (AKR1C4), and sterol 27-hydroxylase (CYP27A1). Through the alternative pathway, cholesterol is converted into CDCA and the key enzymes involved are CYP27A1 and 25-hydroxycholesterol 7-α-hydroxylase (CYP7B1). Free primary BAs are conjugated through two reactions. First, using BA-CoA synthase (BACS), BA-CoA is generated. Next, BA-CoA:amino acid N-acyltransferase (BAT) amidates BA-CoA with either a taurine or a glycine. In the intestines, 7α-dehydroxylation of CA and CDCA converts the primary BAs into secondary BAs including deoxycholic acid (DCA) and lithocholic acid (LCA), respectively. The known bacterial species possessing 7α-dehydroxylation activity are members of the Firmicutes phylum (Clostridium and Eubacterium) []. The taurine or glycine conjugated BAs are catalyzed by bile salt hydrolases (BSHs) to become free BAs. BSH can be detected in bacterial genera including Bacteroides, Bifidobacterium, Clostridium, Lactobacillus, and Listeria []. Free BAs can be oxidized by hydroxysteroid dehydrogenases (HSDHs). For example, CA can be converted into 3-dehyhydrocholic acid, 7-dehyhydrocholic acid, and 12-oxochenodehydrocholic acid by 3α-HSDH, 7α-HSDH, and 12α-HSDH, respectively, and further converted into isocholic acid, 7-epicholic acid, and 12-epicholic acid by 3β-HSDH, 7β-HSDH, and 12β-HSDH, respectively. HSDHs are expressed by Firmicutes phylum members, including Eubacterium, Peptostreptococcus, and Ruminococcus []. BAs, bile acids; CYP7A1, cholesterol 7α-hydroxylase; CA, cholic acid; CDCA, chenodeoxycholic acid; HSD3B7, 3β-hydroxy-Δ5-C27-steroid dehydrogenase; CYP8B1, sterol 12α-hydroxylase; AKR1D1, Δ4-3-oxosteroid-5β-reductase; AKR1C4, 3α-hydroxysteroid dehydrogenase; CYP27A1, sterol 27-hydroxylase; CYP7B1, 25-hydroxycholesterol 7-α-hydroxylase; BACS, BA-CoA synthase; BAT, BA-CoA:amino acid N-acyltransferase; DCA, deoxycholic acid, LCA, lithocholic acid; HSDH, hydroxysteroid dehydrogenase.
Paper: Implications of microbiota and bile acid in liver injury and regeneration. Hui-Xin Liu, et al. J Hepatol. ;63(6):1502-1510. PMC4654653, F2
Pathway figure: Implications of microbiota and bile acid in liver injury and regeneration
